ESRRB (estrogen related receptor beta)
Homo sapiens, OmniPath curated transcription factor targets

Targets, with the resources that list them (1):
- BCAS2 (BCAS2 pre-mRNA processing factor): CollecTRI, DoRothEA, TRRUST; PMID 24667650
